Organism: Pseudomonas entomophila (strain DSM 28517 / CCUG 61470 / CECT 7985 / L48)

Member: Glycerol-3-phosphate dehydrogenase [NAD(P)+], gene gpsA (PSEEN3618), UniProt Q1I7N0, EC 1.1.1.94
  dihydroxyacetone phosphate + NADH + H(+) => sn-glycerol 3-phosphate + NAD(+) [RHEA:11092]
  dihydroxyacetone phosphate + NADPH + H(+) => sn-glycerol 3-phosphate + NADP(+) [RHEA:11096]
  Location: Cytoplasm
  Function: Catalyzes the reduction of the glycolytic intermediate dihydroxyacetone phosphate (DHAP) to sn-glycerol 3-phosphate (G3P), the key precursor for phospholipid synthesis.
  Evidence for the pathway: by sequence model

Pathway: glycerophospholipid metabolism (membrane lipid metabolism) in Pseudomonas entomophila (strain DSM 28517 / CCUG 61470 / CECT 7985 / L48).
